MNXR200655: Kdo2-lipid IVA acyltransferase

Reaction: 4-O-phospho-alpha-Kdo-(2->6)-lipid IVA (Vibrio cholerae serogroup O1 El Tor) + O-(S-tetradecanoylpantetheine-4'-phosphoryl)-L-serine residue = C14:0--phospho-alpha-Kdo-(2->6)-lipid IVA (Vibrio cholerae serogroup O1 El Tor) + a soluble [acyl-carrier protein]
Mass and charge balanced.
Compounds:
- 4-O-phospho-alpha-Kdo-(2->6)-lipid IVA (Vibrio cholerae serogroup O1 El Tor) (MNXM1560210; metacycM:CPD2G6Z-6), C72H128N2O33P3, charge -7, SMILES CCCCCCCCCCC[C@@H](O)CC(=O)N[C@H]1[C@H](OC[C@H]2O[C@H](OP(=O)([O-])[O-])[C@H](NC(=O)C[C@H](O)CCCCCCCCCCC)[C@@H](OC(=O)C[C@H](O)CCCCCCCCC)[C@@H]2O)O[C@H](CO[C@]2(C(=O)[O-])C[C@@H](OP(=O)([O-])[O-])[C@@H](O)[C@@H]([C@H](O)CO)O2)[C@@H](OP(=O)([O-])[O-])[C@@H]1OC(=O)C[C@H](O)CCCCCCCCC
- O-(S-tetradecanoylpantetheine-4'-phosphoryl)-L-serine residue (MNXM728549; chebi:78477), C28H51N3O9PS*2, charge -1, SMILES [*]N[C@@H](COP(=O)([O-])OCC(C)(C)[C@@H](O)C(=O)NCCC(=O)NCCSC(=O)CCCCCCCCCCCCC)C([*])=O
- C14:0--phospho-alpha-Kdo-(2->6)-lipid IVA (Vibrio cholerae serogroup O1 El Tor) (MNXM1560211; metacycM:CPD2G6Z-7), C86H154N2O34P3, charge -7, SMILES CCCCCCCCCCCCCC(=O)O[C@H](CCCCCCCCCCC)CC(=O)N[C@H]1[C@H](OC[C@H]2O[C@H](OP(=O)([O-])[O-])[C@H](NC(=O)C[C@H](O)CCCCCCCCCCC)[C@@H](OC(=O)C[C@H](O)CCCCCCCCC)[C@@H]2O)O[C@H](CO[C@]2(C(=O)[O-])C[C@@H](OP(=O)([O-])[O-])[C@@H](O)[C@@H]([C@H](O)CO)O2)[C@@H](OP(=O)([O-])[O-])[C@@H]1OC(=O)C[C@H](O)CCCCCCCCC
- a soluble [acyl-carrier protein] (MNXM740695; metacycM:ACP), C14H25N3O8PS*2, charge -1, SMILES [*]N[C@@H](COP(=O)([O-])OCC(C)(C)[C@@H](O)C(=O)NCCC(=O)NCCS)C([*])=O
EC numbers: 2.3.1.241 (Kdo2-lipid IVA acyltransferase)

The same reaction in each source database:
- MetaCyc RXN2G6Z-4: a myristoyl-[acp] + 4-O-phospho-alpha-Kdo-(2->6)-lipid IVA (Vibrio cholerae serogroup O1 El Tor) => C14:0--phospho-alpha-Kdo-(2->6)-lipid IVA (Vibrio cholerae serogroup O1 El Tor) + a soluble [acyl-carrier protein]
